Isoflavone action on astrocyte migration via G-protein-coupled estrogen receptor (GPER)
Soy Isoflavones Accelerate Glial Cell Migration via GPER-Mediated Signal Transduction Pathway. Winda Ariyani, et al. Front Endocrinol (Lausanne). 2020;11:554941. PMC7672195, F7

Proposed mechanism of isoflavone action on astrocyte migration via G-protein-coupled estrogen receptor (GPER). Isoflavones bind to the GPER and activate the PI3K/Akt and FAK signaling pathway, leading to phosphorylation of Rac1/Cdc42 and resulting in actin polymerization and formation of filopodia and stress fibers to promote cell migration in astrocytes.

Candidate Homo sapiens genes, from OCR of the figure and alias matching: GPER1, ACTA1, ACTA2, ACTG1, ACTB, ACTC1, ACTG2
